Melanoma susceptibility: an update on genetic and epigenetic findings
Melanoma susceptibility: an update on genetic and epigenetic findings. Ole AH Truderung, et al. Int J Mol Epidemiol Genet. 2021;12(5):71-89. PMC8611230, F1

Physiological pathways of genes with possible pathogenic high-penetrance variants associated with hereditary melanoma. ACD: adrenocortical dysplasia; ATM: ataxia telangiectasia-mutated signaling pathway; BAP1: BRCA1-associated protein-1; CDK4: cyclin-dependent kinase 4; CDK6: cyclin-dependent kinase 6; CDKN2A: cyclin-dependent kinase inhibitor 2 a; IP3R3: receptor for inositol 1,4,5-trisphosphate; p14ARF: p14 alternate reading frame; p16INKA4: p16 inhibitor of cyclin-dependent kinase 4; p53: tumor protein 53; POT1: protection of telomeres 1; TERF2IP: telomeric repeat binding factor 2 interacting protein.

Text mining of the figure suggests these Homo sapiens genes: CDK4, CDKN2A, CDK6, ATM, BAP1, ACD, POT1, TERF2IP
